Mycotoxins
Sus scrofa, Comparative Toxicogenomics Database, MeSH D009183

Mycotoxins results in increased expression of mRNA:
- DRP1, FIS1, IL12, IL1B, IL6, MAVS, RELA, RIG1, TNF (PMID 39137830)

Mycotoxins results in increased expression of protein:
- DRP1, IL12, IL1B, IL6, MAVS, RELA, RIG1, TNF (PMID 39137830)

Mycotoxins results in decreased expression of protein:
- GPX4, IRF3, MFN1, MFN2, OPA1 (PMID 39137830)

Mycotoxins results in decreased expression of mRNA:
- IRF3, MFN1, MFN2, OPA1 (PMID 39137830)

Interactions in context:
- 3,5-dicaffeoylquinic acid inhibits the reaction [Mycotoxins results in increased expression of DRP1 mRNA] (PMID 39137830)
- 3,5-dicaffeoylquinic acid inhibits the reaction [Mycotoxins results in increased expression of DRP1 protein] (PMID 39137830)
- 3,5-dicaffeoylquinic acid inhibits the reaction [Mycotoxins results in increased expression of FIS1 mRNA] (PMID 39137830)
- [Mycotoxins co-treated with 3,5-dicaffeoylquinic acid] results in decreased expression of FIS1 protein (PMID 39137830)
- 3,5-dicaffeoylquinic acid inhibits the reaction [Mycotoxins results in decreased expression of GPX4 protein] (PMID 39137830)
- 5'-O-caffeoylquinic acid inhibits the reaction [Mycotoxins results in decreased expression of GPX4 protein] (PMID 39137830)
- Chlorogenic Acid inhibits the reaction [Mycotoxins results in decreased expression of GPX4 protein] (PMID 39137830)
- 3,5-dicaffeoylquinic acid inhibits the reaction [Mycotoxins results in increased expression of IL12 mRNA] (PMID 39137830)
- 3,5-dicaffeoylquinic acid inhibits the reaction [Mycotoxins results in increased expression of IL12 protein] (PMID 39137830)
- 3,5-dicaffeoylquinic acid inhibits the reaction [Mycotoxins results in increased expression of IL1B mRNA] (PMID 39137830)
- 3,5-dicaffeoylquinic acid inhibits the reaction [Mycotoxins results in increased expression of IL1B protein] (PMID 39137830)
- 3,5-dicaffeoylquinic acid inhibits the reaction [Mycotoxins results in increased expression of IL6 mRNA] (PMID 39137830)
- 3,5-dicaffeoylquinic acid inhibits the reaction [Mycotoxins results in increased expression of IL6 protein] (PMID 39137830)
- 3,5-dicaffeoylquinic acid inhibits the reaction [Mycotoxins results in decreased expression of IRF3 mRNA] (PMID 39137830)
- 3,5-dicaffeoylquinic acid inhibits the reaction [Mycotoxins results in decreased expression of IRF3 protein] (PMID 39137830)
- 3,5-dicaffeoylquinic acid inhibits the reaction [Mycotoxins results in increased expression of MAVS mRNA] (PMID 39137830)
- 3,5-dicaffeoylquinic acid inhibits the reaction [Mycotoxins results in increased expression of MAVS protein] (PMID 39137830)
- 3,5-dicaffeoylquinic acid inhibits the reaction [Mycotoxins results in decreased expression of MFN1 mRNA] (PMID 39137830)
- 3,5-dicaffeoylquinic acid inhibits the reaction [Mycotoxins results in decreased expression of MFN1 protein] (PMID 39137830)
- 3,5-dicaffeoylquinic acid inhibits the reaction [Mycotoxins results in decreased expression of MFN2 mRNA] (PMID 39137830)
- 3,5-dicaffeoylquinic acid inhibits the reaction [Mycotoxins results in decreased expression of MFN2 protein] (PMID 39137830)
- 3,5-dicaffeoylquinic acid inhibits the reaction [Mycotoxins results in decreased expression of OPA1 mRNA] (PMID 39137830)
- 3,5-dicaffeoylquinic acid inhibits the reaction [Mycotoxins results in decreased expression of OPA1 protein] (PMID 39137830)
- 3,5-dicaffeoylquinic acid inhibits the reaction [Mycotoxins results in increased expression of RELA mRNA] (PMID 39137830)
- 3,5-dicaffeoylquinic acid inhibits the reaction [Mycotoxins results in increased expression of RELA protein] (PMID 39137830)
- 3,5-dicaffeoylquinic acid inhibits the reaction [Mycotoxins results in increased expression of RIG1 mRNA] (PMID 39137830)
- 3,5-dicaffeoylquinic acid inhibits the reaction [Mycotoxins results in increased expression of RIG1 protein] (PMID 39137830)
- 3,5-dicaffeoylquinic acid inhibits the reaction [Mycotoxins results in increased expression of TNF mRNA] (PMID 39137830)
- 3,5-dicaffeoylquinic acid inhibits the reaction [Mycotoxins results in increased expression of TNF protein] (PMID 39137830)

Effects on cell and tissue processes:
- 3,5-dicaffeoylquinic acid inhibits the reaction [Mycotoxins results in increased positive regulation of apoptotic process], in Alveolar Epithelial Cells (PMID 39137830)
- 5'-O-caffeoylquinic acid inhibits the reaction [Mycotoxins results in increased positive regulation of apoptotic process], in Alveolar Epithelial Cells (PMID 39137830)
- Chlorogenic Acid inhibits the reaction [Mycotoxins results in increased positive regulation of apoptotic process], in Alveolar Epithelial Cells (PMID 39137830)
- Mycotoxins results in increased positive regulation of apoptotic process, in Alveolar Epithelial Cells (PMID 39137830)
- 3,5-dicaffeoylquinic acid inhibits the reaction [Mycotoxins results in increased positive regulation of reactive oxygen species biosynthetic process], in Alveolar Epithelial Cells (PMID 39137830)
- 5'-O-caffeoylquinic acid inhibits the reaction [Mycotoxins results in increased positive regulation of reactive oxygen species biosynthetic process], in Alveolar Epithelial Cells (PMID 39137830)
- Chlorogenic Acid inhibits the reaction [Mycotoxins results in increased positive regulation of reactive oxygen species biosynthetic process], in Alveolar Epithelial Cells (PMID 39137830)
- Mycotoxins results in increased positive regulation of reactive oxygen species biosynthetic process, in Alveolar Epithelial Cells (PMID 39137830)
